MIBiG BGC0001345: myxochelin A, myxochelin B

Organism: Stigmatella aurantiaca Sg a15 (NCBI taxon 675526)
Biosynthetic class: NRPS, Type I
Locus: AF299336.1
Annotation: completeness unknown, quality questionable.

Compounds
myxochelin A: C20H24N2O7, 404.1584 Da; SMILES OC[C@H](CCCCNC(=O)C1=CC=CC(O)=C1O)NC(=O)C1=CC=CC(O)=C1O; bioactivity: siderophore; database ids npatlas:NPA02219, pubchem:16093504
myxochelin B: C20H25N3O6, 403.1743 Da; SMILES C1=CC(=C(C(=C1)O)O)C(=O)NCCCC[C@@H](CN)NC(=O)C2=C(C(=CC=C2)O)O; bioactivity: siderophore; database ids pubchem:10873133

Genes, in cluster order
mxcA (AAG31124.1; 326 aa, + strand): MxcA. predicted role: biosynthetic, additional
mxcB (AAG31125.1; 270 aa, + strand): MxcB. predicted role: other
mxcC (AAG31126.1; 257 aa, + strand): MxcC. predicted role: biosynthetic; domain order PKS_KR
mxcD (AAG31127.1; 408 aa, + strand): MxcD. predicted role: biosynthetic; domains EntC
mxcE (AAG31128.1; 543 aa, + strand): MxcE. predicted role: biosynthetic, additional; domain order AMP-binding
mxcF (AAG31129.1; 311 aa, + strand): MxcF. predicted role: biosynthetic, additional; domain order PP-binding
mxcG (AAG31130.1; 1456 aa, + strand): MxcG. predicted role: biosynthetic; domain order Condensation_Starter - AMP-binding - PCP - TD
aroAA5 (AAG31131.1; 477 aa, + strand): AroAA5
mxcH (AAG31132.1; 869 aa, + strand): MxcH. predicted role: transport
mxcI (AAG31133.1; 414 aa, + strand): MxcI
mxcK (AAG31134.1; 407 aa, + strand): MxcK. predicted role: transport
mxcL (AAG31135.1; 420 aa, + strand): MxcL. predicted role: biosynthetic, additional; domain order Aminotran_3

Assembly line
Modules named Unk have no recorded position, so they may be out of order or listed twice.
Module Unk01 on mxcE (NRPS type1): adenylation selecting 2,3-dihydroxybenzoic acid
Module Unk02 on mxcG (NRPS type1): adenylation selecting lysine

References: PMID 11562468, PMID 18498160